MOCS2 (molybdenum cofactor synthesis 2)
Signalling relations curated in SPIKE. Organism: Homo sapiens.

- Interacts with: ABCF3 (IP) [PMID 16169070]; RPL9 (IP) [PMID 16169070]